Type: protein
Organism: Homo sapiens

Curated causal relations that act on it:
Ub:E2 (complex: E2 conjugating enzyme, Ubiquitin) up-regulates the activity of [this protein] by ubiquitination.
  Evidence (PMID 34199813; Homo sapiens): The ubiquitination process is mediated sequentially by three classes of enzymes consisting of a Ub-activating enzyme E1, a Ub-conjugating enzyme E2, and a Ub ligase E3. Ub is first activated by E1 in an adenosine 5′-triphosphate (ATP)-dependent manner t

Regulated entity: TRIM41
Identifier: Q8WV44
Protein name: E3 ubiquitin-protein ligase TRIM41